Organisms with evidence: Berberis stolonifera, Coptis japonica, Coptis japonica, Eschscholzia californica, Papaver somniferum, Thalictrum flavum, Thalictrum tuberosum
Source: PlantCyc 17.0

Reaction steps:
1. L-tyrosine + H+ => tyramine + CO2 (EC 4.1.1.28, 4.1.1.25)
   enzyme: tyrosine decarboxylase [Rhodiola rosea], encoded by TyrDC; evidence: PMID 19487048. Note: A cDNA clone was isolated from Rhodiola rosea tissues and sequenced. The gene encodes a tyrosine decarboxylase. Gene expression analysis was carried out in Rhodiola genotypes of high and low yielding for salidroside. The deduced amino acid sequence showed 43 to 73 % similarities with other known tyrosine decarboxylases. The transcripts were expressed in roots and leaves but significantly higher in roots. The studies indicate that this enzyme is involved in the biosynthesis of salidroside.
   enzyme: tyrosine decarboxylase [Papaver somniferum], encoded by TYDC2; evidence: PMID 7929401, 7766394, 12242361. Note: The cDNA encoding a tyrosine/dopa decarboxylase (TYDC2) has been identified in Papaver somniferum and partially characterized. TYDC2 represents a member of two isoform gene subclasses (compare TYDC1) that differ in more than 25% of the amino acid sequence but express a very similar catalytic activity. The molecular function of dopa decarboxylase has been confirmed by recombinant expression of the enzyme in E. coli. Although the dopa decarboxylase is involved in the restricted biosynthesis of isoquinoline alkaloids for certain plant families (see also secologanin and strictosidine biosynthesis) TYDC activities are widely found across the plant kingdom (Facchini et al. 1995 - 7766394). The TYDC2 gene was mostly expressed in stems of Papaver somniferum in contrast to TYDC1 being expressed in roots. TYDC2 accepted both tyrosine and dopa and converted them with equal efficiency to tyramine and dopamine, respectively. However, TYDC2 showed a somewhat lower specific activity than TYDC1 resulting in a lower accumulation of both products when expressed in bacterial cultures.
   enzyme: tyrosine decarboxylase [Rhodiola sachalinensis], encoded by TyrDC
   enzyme: tyrosine decarboxylase [Arabidopsis thaliana], encoded by TYRDC1 (AT4G28680); located in cytoplasm
   enzyme: tyrosine decarboxylase [Papaver somniferum], encoded by TYDC1. Note: Tyrosine/dopa decarboxylase (TYDC) is encoded by a family of 10-15 genes in Opium poppy. Although the genes are differentially expressed in tissue and temporal manners, the catalytic activities of the different isoforms are similar. TYDC1, TYDC2 and TYDC5 expressed in E.coli have specific enzymatic activities towards dopa and tyrosine, whereas tryptophan and phenylalanine are not accepted. In poppy plants, the highest transcripts level and enzyme activities are in mature roots.
2. tyramine + (6R)-L-erythro-5,6,7,8-tetrahydrobiopterin + dioxygen => dopamine + 4a-hydroxy-L-erythro-5,6,7,8-tetrahydrobiopterin (EC 1.14.16.2)
   no enzyme is linked to this step in the database
3. 2 L-tyrosine + dioxygen => 2 L-dopa
   no enzyme is linked to this step in the database
4. H+ + L-dopa => dopamine + CO2 (EC 4.1.1.28)
   enzyme: dopa decarboxylase [Papaver somniferum], encoded by TYDC2; evidence: PMID 7929401, 7766394, 12242361. Note: The cDNA encoding a tyrosine/dopa decarboxylase (TYDC2) has been identified in Papaver somniferum and partially characterized. TYDC2 represents a member of two isoform gene subclasses (compare TYDC1) that differ in more than 25% of the amino acid sequence but express a very similar catalytic activity. The molecular function of dopa decarboxylase has been confirmed by recombinant expression of the enzyme in E. coli. Although the dopa decarboxylase is involved in the restricted biosynthesis of isoquinoline alkaloids for certain plant families (see also secologanin and strictosidine biosynthesis) TYDC activities are widely found across the plant kingdom (Facchini et al. 1995 - 7766394). The TYDC2 gene was mostly expressed in stems of Papaver somniferum in contrast to TYDC1 being expressed in roots. TYDC2 accepted both tyrosine and dopa and converted them with equal efficiency to tyramine and dopamine, respectively. However, TYDC2 showed a somewhat lower specific activity than TYDC1 resulting in a lower accumulation of both products when expressed in bacterial cultures.
   enzyme: dopa decarboxylase [Papaver somniferum], encoded by TYDC1. Note: Tyrosine/dopa decarboxylase (TYDC) is encoded by a family of 10-15 genes in Opium poppy. Although the genes are differentially expressed in tissue and temporal manners, the catalytic activities of the different isoforms are similar. TYDC1, TYDC2 and TYDC5 expressed in E.coli have specific enzymatic activities towards dopa and tyrosine, whereas tryptophan and phenylalanine are not accepted. In poppy plants, the highest transcripts level and enzyme activities are in mature roots.
5. dopamine + (4-hydroxyphenyl)acetaldehyde => H2O + (S)-norcoclaurine (EC 3.5.99.g)
   enzyme: norcoclaurine synthase [Coptis japonica], encoded by NCS1; inhibited by o-phenanthroline; evidence: PMID 17204481. Note: CjNCS1 encodes the major norcoclaurine synthase in Coptis japonica. The enzyme catalyzes stereo-specific formation of (S)-norcoclaurine from dopamine and 4-hydroxyphenylacetaldehyde, and is Fe2+-dependent. Among the amines tested, CjNCS1 only accepted dopamine, but not tyramine and tryptamine. On the other hand, besides 4-hydroxyphenylacetaldehyde, the enzyme also reacted with phenylacetaldehyde and 3,4-dihydroxyphenylacetaldehyde. The sequence of CjNCS1 shares no homology to the NCS gene in T. flavum. The T. flavum NCS homolog in C. japonica, CjPR10A, also has norcoclaurine synthase activity in vitro. It may represent a minor norcoclaurine synthase in vivo. CjPR10A also catalyzes the condensation of dopamine with 4-hydroxyphenylpyruvate.
   enzyme: norcoclaurine synthase [Thalictrum flavum], gene not recorded
   follows step 2
6. (S)-norcoclaurine + S-adenosyl-L-methionine => S-adenosyl-L-homocysteine + (S)-coclaurine (EC 2.1.1.128)
   enzyme: norcoclaurine 6-O-methyltransferase [Papaver somniferum], encoded by G-6404
   enzyme: S-adenosyl-L-methionine:norcoclaurine 6-O-methyltransferase [Coptis japonica], gene not recorded; inhibited by Zn2+, Co2+, Fe2+, Mn2+, S-adenosyl-L-homocysteine, berberine, Cu2+, Ni2+
7. S-adenosyl-L-methionine + (S)-coclaurine => H+ + (S)-N-methylcoclaurine + S-adenosyl-L-homocysteine (EC 2.1.1.140)
   enzyme: coclaurine N-methyltransferase [Coptis japonica], gene not recorded; inhibited by Mn2+, Co2+, Cu2+
8. (S)-N-methylcoclaurine + dioxygen + a reduced [NADPH-hemoprotein reductase] => (S)-3'-hydroxy-N-methylcoclaurine + H2O + an oxidized [NADPH-hemoprotein reductase] (EC 1.14.14.102)
   enzyme: (S)-N-methylcoclaurine 3'-hydroxylase [Eschscholzia californica], encoded by CYP80B1v1; evidence: PMID 9681018. Note: CYP80B1 is a cytochrome P450-dependent monooxygenase that specifically hydroxylates (S)-N-methylcoclaurine at the 3' position. The enzyme is highly substrate and stereo-specific. Among 16 structurally related substrates tested, only (S)-N-methylcoclaurine is hydroxylated. Neither (R)-N- methylcoclaurine nor (S)-coclaurine is an effective substrate. The enzyme is encoded by a multiple-gene family in the California poppy E. californica. Two highly homologous genes, CYP80B1v1 and CYP80B1v2, were heterologously expressed and characterized. The enzymatic properties of the two isoenzymes appeared very similar.
9. (S)-3'-hydroxy-N-methylcoclaurine + S-adenosyl-L-methionine => S-adenosyl-L-homocysteine + (S)-reticuline (EC 2.1.1.116)
   enzyme: 3'-hydroxy-N-methylcoclaurine 4'-O-methyltransferase [Coptis japonica], encoded by G-6421; inhibited by Ni2+, Co2+, Cu2+, Zn2+, Fe2+
10. L-tyrosine + 2-oxoglutarate <=> 3-(4-hydroxyphenyl)pyruvate + L-glutamate (EC 2.6.1.1, 2.6.1.57, 2.6.1.5, 2.6.1.27)
   enzyme: aromatic-amino-acid transaminase [Arabidopsis thaliana], encoded by ACS12 (AT5G51690); evidence: PMID 12968022. Note: When recombinantly expressed in E. coli, this enzyme was shown not to have ACS activity.
   enzyme: L-tyrosine:2-oxoglutarate aminotransferase [Arabidopsis thaliana], encoded by TAA1 (AT1G70560); evidence: PMID 18394996, 18394997. Note: The TAA1 protein is involved in the formation of indole-3-pyruvate, a precursor to indole-3-acetate (IAA), a biologically important auxin that acts as a phytohormone in many plant species [PMID 18394996, 18394997, 15749753]. In vitro assays reveal that this pyridoxal 5'-phosphate (PLP)-dependent aminotransferase can act on a number of different L-amino acids, including L-phenylalaine, L-tyrosine, L-leucine, L-alanine, L-methionine, and L-glutamine using either pyruvate or 2-oxoglutarate as a cosubstrate. However, enzymatic assays, in silico docking experiments, and mutant phenotypic analyses all suggest that L-tryptophan is the in vivo substrate for this enzyme [PMID 18394996, 18394997]. TAA1 has a Km of 0.29 mM and a Vmax of 12.9 μM/min when tested with L-tryptophan and pyruvate. It is unclear whether pyruvate or 2-oxoglutarate is the more biologically relevant cosubstrate for this enzyme. The gene encoding this protein was identified in screens for shade avoidance mutants and mutants with a weak ethylene insensitivity suggesting that the auxin synthesized through a TAA1-mediated pathway is particularly important for the responses to specific environmental and hormonal stimuli. In addition, normal developmental processes, such as embryogenesis, that require proper auxin levels, are disrupted when TAA1 and one or more of its closely related family members (i.e. TAR1 and TAR2) are knocked-out in Arabidopsis plants. This enzyme activity appears to be widely distributed in the plant kingdom, based on the ability of enzymatic extracts from 30 different species distributed among 16 families, to catalyze the formation of IPA in a transaminase reaction. Three species of algae also have this activity.
   enzyme: tyrosine aminotransferase [Anchusa officinalis], gene not recorded; inhibited by α-aminooxy-β-phenylpropanoate, carboxymethoxylamine, (R)-3-(3,4-dihydroxyphenyl)lactate
   enzyme: L-tyrosine transaminase [Berberis stolonifera], gene not recorded; activated by pyridoxal 5'-phosphate. Note: L-tyrosine and L-dopa transamination were first reported from Papaver somniferum. A later study found that both activities occur in cell cultures of a large number of species known to produce isoquinoline alkaloids. Activity was highest in Berberis wilsoniae, Berberis stolonifera, Thalictrum delavayi and Meconopsis cambrica. The enzyme from Berberis stolonifera was partially purified and assayed in the presence of pyridoxal 5'-phosphate and 2-oxoglutarate. The enzyme had a pH optimum of 7.5, and was slightly less active with L-dopa (85%) compared with L-tyrosine.
   enzyme: tyrosine aminotransferase [Anchusa officinalis], gene not recorded; inhibited by (R)-3-(3,4-dihydroxyphenyl)lactate, α-aminooxy-β-phenylpropanoate, carboxymethoxylamine
   enzyme: tyrosine aminotransferase [Prunella vulgaris], encoded by tat; located in cytosol; evidence: PMID 28687763. Note: A tyrosine aminotransferase involved in rosmarinic acid biosynthesis was isolated from Prunella vulgaris, a popular medicinal plant. The gene encoding the protein was identified based on its homology to orthologous enzymes. Transcription occurred in all tested organs (roots, stems, leaves, and spikes), with the highest transcription in root tissues, followed by leaves. The enzyme was localized to the cytoplasm. The gene was cloned and expressed in Escherichia coli, and the recombinan enzyme was purified and characterized. The enzyme could use L-tyrosine, L-phenylalanine, and L-tryptophan to varying degrees as amino donors and use 2-oxoglutarate, pyruvate, oxaloacetate, and phenylpyruvate to diverse degrees as amino acceptors. However, with With 2-oxoglutarate as the amino acceptor, the enzyme had a clear preference for L-tyrosine. The catalytic efficiency (kcat/Km) for L-tyrosine was 20- and 23-fold greater than that of L-phenylalanine and L-tryptophan. By using an antisense/sense expression-based approach it was possible to show that reduced expression of the enzyme resulted in a decrease in rosmarinate levels by 36–92%.
11. H+ + 3-(4-hydroxyphenyl)pyruvate => CO2 + (4-hydroxyphenyl)acetaldehyde (EC 4.1.1.80)
   no enzyme is linked to this step in the database

Genes (11): TyrDC, TYDC2, TYRDC1, TYDC1, NCS1, G-6404, CYP80B1v1, G-6421, ACS12, TAA1, tat

The pathway described above is: (S)-reticuline biosynthesis I

Identifier: PWY-3581
Pathway class: (S)-reticuline biosynthesis
Linked pathways: (S)-N-methylcoclaurine -> bisbenzylisoquinoline alkaloid biosynthesis; (S)-reticuline -> magnoflorine biosynthesis -> laudanine biosynthesis -> sanguinarine and macarpine biosynthesis -> morphine biosynthesis -> berberine biosynthesis
Expected taxonomic range: Ranunculaceae; Papaveraceae; Menispermaceae; Magnoliaceae; Fumarioideae; Berberidaceae
References: PMID 11337391, 15447655

Summary:
Alkaloids are nitrogen-containing compounds, most of them contain cyclic nitrogen. Alkaloids are natural plant products and some are believed to function as plant defense compounds. (S)-reticuline is a branch-point intermediate in the biosynthesis of many benzylisoquinoline alkaloids including those in pharmaceutical usage such as codeine, morphine, berberine and sanguinarine. Benzylisoquinoline alkaloids are restricted to several families including Papaveraceae, and Ranunculaceae. They often accumulate in the latex of the plant. The condensation of dopamine and 4-hydroxyphenylacetaldehyde, catalyzed by norcoclaurine synthase, is the first committed step in (S)-reticuline biosynthesis. It introduces the cyclic nitrogen ring structure. This enzyme is stereoselective and establishes the stereochemical (S)- configuration of the pathway. Dopamine is derived from tyrosine via either dopa or tyramine. It was once hypothesized that tyramine could also be a precursor of 4-hydroxyphenylacetaldehyde. However, in Papaver somniferum, tyramine was always incorporated into the isoquinol-ring system of (S)-norcoclaurine but not the benzyl-moiety. Thus, tyramine is not a precursor of 4-hydroxyphenyl-acetaldehyde. Following the condensation step are three methylation reactions and a hydroxylation reaction.
